Folate and 1-C metabolism
Mus musculus, MitoCarta3.0 (Rath et al. 2021, PMID:33174596)

Parent terms: is a Vitamin metabolism

Members (22):
- Dmgdh (dimethylglycine dehydrogenase precursor): (matrix)
- Qdpr (quinoid dihydropteridine reductase): (matrix)
- Mthfd2 (methylenetetrahydrofolate dehydrogenase (NAD+ dependent), methenyltetrahydrofolate cyclohydrolase): (matrix)
- Fpgs (folylpolyglutamyl synthetase): (matrix)
- Amt (aminomethyltransferase): (matrix)
- Aldh1l2 (aldehyde dehydrogenase 1 family, member L2): (matrix)
- Sfxn3 (sideroflexin 3): (inner membrane)
- Mthfsl (5, 10-methenyltetrahydrofolate synthetase-like): (matrix)
- Mtfmt (mitochondrial methionyl-tRNA formyltransferase): (matrix)
- Sfxn1 (sideroflexin 1): (inner membrane)
- Aldh7a1 (aldehyde dehydrogenase family 7, member A1): (matrix)
- Mthfs (5, 10-methenyltetrahydrofolate synthetase): (matrix)
- Aldh1l1 (aldehyde dehydrogenase 1 family, member L1): (matrix)
- Gtpbp3 (GTP binding protein 3): (matrix)
- Chdh (choline dehydrogenase): (inner membrane)
- Slc25a38 (solute carrier family 25, member 38): (inner membrane)
- Slc25a32 (solute carrier family 25, member 32): (inner membrane)
- Mthfd1l (methylenetetrahydrofolate dehydrogenase (NADP+ dependent) 1-like): (matrix)
- Sardh (sarcosine dehydrogenase): (matrix)
- Shmt2 (serine hydroxymethyltransferase 2 (mitochondrial)): (matrix)
- Mthfd2l (methylenetetrahydrofolate dehydrogenase (NADP+ dependent) 2-like): (matrix)
- Mto1 (mitochondrial tRNA translation optimization 1): (matrix)
